References for The Channel-forming Leukocidin Cytotoxin (Ctx) Family (TC 1.C.13)

Hayashi, T., Y. Kamio, and Y. Terawaki. (1989). Purification and characterization of cytotoxin from the crude extract of Pseudomonas aeruginosa. Microbial Pathogenesis 6: 103-112.
Hayashi, T., Y. Kamio, F. Hishinuma, Y. Usami, K. Titani, and Y. Terawaki. (1989). Pseudomonas aeruginosa cytotoxin: the nucleotide sequence of the gene and the mechanism of activation of the protoxin. Mol. Microbiol. 3: 861-868.
Nakayama, K., S. Kanaya, M. Ohnishi, Y. Terawaki, and T. Hayashi. (1999). The complete nucleotide sequence of φCTX, a cytotoxin-converting phage of Pseudomonas aeruginosa: implications for phage evolution and horizontal gene transfer via bacteriophages. Mol. Microbiol. 31: 399-419.
Sliwinski-Korell, A., H. Engelhardt, M. Kampka, and F. Lutz. (1999). Oligomerization and structural changes of the pore-forming Pseudomonas aeruginosa cytotoxin. Eur. J. Biochem. 265: 221-230.